L-tryptophan biosynthesis in Desulfovibrio desulfuricans (strain ATCC 27774 / DSM 6949 / MB)

Class: Amino-acid biosynthesis

Sub-pathway: L-tryptophan from chorismate
Step 3 of 5: N-(5'-phosphoribosyl)anthranilate isomerase, gene trpF (Ddes_1589), UniProt B8J162, EC 5.3.1.24
  N-(5-phospho-beta-D-ribosyl)anthranilate = 1-(2-carboxyphenylamino)-1-deoxy-D-ribulose 5-phosphate [RHEA:21540]
  Evidence for the pathway: by sequence model
Step 5 of 5: Tryptophan synthase alpha chain, gene trpA (Ddes_1587), UniProt B8J160, EC 4.2.1.20
  (1S,2R)-1-C-(indol-3-yl)glycerol 3-phosphate + L-serine = D-glyceraldehyde 3-phosphate + L-tryptophan + H2O [RHEA:10532]
  Evidence for the pathway: by sequence model
